Category: TMEM191
Organism: Homo sapiens
Source: UniProt family, family

Members (3):
1. TMEM191A, TMEM191B, TMEM191C